Mathematical Model Of Action Potentials In The Periphery Of The Sinoatrial Node, 2000 (CellML model, repository CardiacModelling/ical-model-review)

Publication: PMID 10899081

The CellML version of this model has been curated and unit checked by Penny Noble and it is known to run in OpenCell and COR to recreate the published results. The units have been checked and they are consistent. The Zhang model has since been updated by Alan Garny et al. (2003) and this model has also been described in CellML and can be found in the model repository.
ABSTRACT: Mathematical models of the action potential in the periphery and center of the rabbit sinoatrial (SA) node have been developed on the basis of published experimental data. Simulated action potentials are consistent with those recorded experimentally: the model-generated peripheral action potential has a more negative takeoff potential, faster upstroke, more positive peak value, prominent phase 1 repolarization, greater amplitude, shorter duration, and more negative maximum diastolic potential than the model-generated central action potential. In addition, the model peripheral cell shows faster pacemaking. The models behave qualitatively the same as tissue from the periphery and center of the SA node in response to block of tetrodotoxin-sensitive Na(+) current, L- and T-type Ca(2+) currents, 4-aminopyridine-sensitive transient outward current, rapid and slow delayed rectifying K(+) currents, and hyperpolarization-activated current. A one-dimensional model of a string of SA node tissue, incorporating regional heterogeneity, coupled to a string of atrial tissue has been constructed to simulate the behavior of the intact SA node. In the one-dimensional model, the spontaneous action potential initiated in the center propagates to the periphery at approximately 0.06 m/s and then into the atrial muscle at 0.62 m/s.
The original paper is cited below.
Mathematical models of action potentials in the periphery and center of the rabbit sinoatrial node, H. Zhang, A.V. Holden, I. Honjo, M. Lei, T. Varghese and M.R. Boyett, 2000, American Journal of Physiology, 279, H397-H421. PubMed ID: 10899081

Component membrane
  values: dCell = 0, V = -39.0136 millivolt, R = 8314 millijoule per mole kelvin, T = 310 kelvin, F = 96845 coulomb per mole, CmCentre = 2e-05 microF, CmPeriphery = 6.5e-05 microF
  FCell = 1.07 * (3 * dCell - 0.1) / (3 * (1 + 0.7745 * exp((-(3 * dCell - 2.05)) / 0.295)))
  Cm = CmCentre + FCell * (CmPeriphery - CmCentre)
  d(V)/dtime = (-1) / Cm * (i_Na + i_Ca_L + i_Ca_T + i_to + i_sus + i_K_r + i_K_s + i_f_Na + i_f_K + i_b_Na + i_b_Ca + i_b_K + i_NaCa + i_p + i_Ca_p)
Component sodium_current
  values: g_Na_Centre = 0 microlitre per second, g_Na_Periphery = 1.2e-06 microlitre per second
  g_Na = g_Na_Centre + FCell * (g_Na_Periphery - g_Na_Centre)
  i_Na = g_Na * m^3 * h * Na_o * F^2 / (R * T) * (exp((V - E_Na) * F / (R * T)) - 1) / (exp(V * F / (R * T)) - 1) * V
Component sodium_current_m_gate
  values: m = 0.0923617
  d(m)/dtime = (m_infinity - m) / tau_m
  m_infinity = (1 / (1 + exp((-V) / 5.46)))^(1 / 3)
  tau_m = 0.0006247 / (0.832 * exp((-0.335) * (V + 56.7)) + 0.627 * exp(0.082 * (V + 65.01))) + 4e-05
Component sodium_current_h_gate
  values: h1 = 0.0159054, h2 = 0.0144522
  F_Na = 0.0952 * exp((-0.063) * (V + 34.4)) / (1 + 1.66 * exp((-0.225) * (V + 63.7))) + 0.0869
  h = (1 - F_Na) * h1 + F_Na * h2
  d(h1)/dtime = (h1_infinity - h1) / tau_h1
  d(h2)/dtime = (h2_infinity - h2) / tau_h2
  h1_infinity = 1 / (1 + exp((V + 66.1) / 6.4))
  h2_infinity = h1_infinity
  tau_h1 = 3.717e-06 * exp((-0.2815) * (V + 17.11)) / (1 + 0.003732 * exp((-0.3426) * (V + 37.76))) + 0.0005977
  tau_h2 = 3.186e-08 * exp((-0.6219) * (V + 18.8)) / (1 + 7.189e-05 * exp((-0.6683) * (V + 34.07))) + 0.003556
Component L_type_Ca_channel
  values: g_Ca_L_Centre = 0.0058 microS, g_Ca_L_Periphery = 0.0659 microS, E_Ca_L = 46.4 millivolt
  g_Ca_L = g_Ca_L_Centre + FCell * (g_Ca_L_Periphery - g_Ca_L_Centre)
  open_prob = f_L * d_L + 0.006 / (1 + exp((-(V + 14.1)) / 6))
  driving_term_ohmic = V - E_Ca_L
  i_Ca_L = g_Ca_L * open_prob * driving_term_ohmic
Component L_type_Ca_channel_d_gate
  values: d_L = 0.048049
  d(d_L)/dtime = (d_L_infinity - d_L) / tau_d_L
  alpha_d_L = (-28.38) * (V + 35) / (exp((-(V + 35)) / 2.5) - 1) - 84.9 * V / (exp((-0.208) * V) - 1)
  beta_d_L = 11.42 * (V - 5) / (exp(0.4 * (V - 5)) - 1)
  tau_d_L = 2 / (alpha_d_L + beta_d_L)
  d_L_infinity = 1 / (1 + exp((-(V + 23.1)) / 6))
Component L_type_Ca_channel_f_gate
  values: f_L = 0.487798
  d(f_L)/dtime = (f_L_infinity - f_L) / tau_f_L
  alpha_f_L = 3.12 * (V + 28) / (exp((V + 28) / 4) - 1)
  beta_f_L = 25 / (1 + exp((-(V + 28)) / 4))
  tau_f_L = 1 / (alpha_f_L + beta_f_L)
  f_L_infinity = 1 / (1 + exp((V + 45) / 5))
Component T_type_Ca_channel
  values: g_Ca_T_Centre = 0.0043 microS, g_Ca_T_Periphery = 0.0139 microS, E_Ca_T = 45 millivolt
  g_Ca_T = g_Ca_T_Centre + FCell * (g_Ca_T_Periphery - g_Ca_T_Centre)
  i_Ca_T = g_Ca_T * d_T * f_T * (V - E_Ca_T)
Component T_type_Ca_channel_d_gate
  values: d_T = 0.42074
  d(d_T)/dtime = (d_T_infinity - d_T) / tau_d_T
  alpha_d_T = 1068 * exp((V + 26.3) / 30)
  beta_d_T = 1068 * exp((-(V + 26.3)) / 30)
  tau_d_T = 1 / (alpha_d_T + beta_d_T)
  d_T_infinity = 1 / (1 + exp((-(V + 37)) / 6.8))
Component T_type_Ca_channel_f_gate
  values: f_T = 0.0389684
  d(f_T)/dtime = (f_T_infinity - f_T) / tau_f_T
  alpha_f_T = 15.3 * exp((-(V + 71.7)) / 83.3)
  beta_f_T = 15 * exp((V + 71.7) / 15.38)
  tau_f_T = 1 / (alpha_f_T + beta_f_T)
  f_T_infinity = 1 / (1 + exp((V + 71) / 9))
Component four_AP_sensitive_currents
  values: g_to_Centre = 0.00491 microS, g_to_Periphery = 0.03649 microS, g_sus_Centre = 6.65e-05 microS, g_sus_Periphery = 0.0114 microS
  g_to = g_to_Centre + FCell * (g_to_Periphery - g_to_Centre)
  g_sus = g_sus_Centre + FCell * (g_sus_Periphery - g_sus_Centre)
  i_to = g_to * q * r * (V - E_K)
  i_sus = g_sus * r * (V - E_K)
Component four_AP_sensitive_currents_q_gate
  values: q = 0.297605
  d(q)/dtime = (q_infinity - q) / tau_q
  q_infinity = 1 / (1 + exp((V + 59.37) / 13.1))
  tau_q = 0.0101 + 0.06517 / (0.57 * exp((-0.08) * (V + 49))) + 2.4e-05 * exp(0.1 * (V + 50.93))
Component four_AP_sensitive_currents_r_gate
  values: r = 0.064403
  d(r)/dtime = (r_infinity - r) / tau_r
  r_infinity = 1 / (1 + exp((-(V - 10.93)) / 19.7))
  tau_r = 0.001 * (2.98 + 15.59 / (1.037 * exp(0.09 * (V + 30.61)) + 0.369 * exp((-0.12) * (V + 23.84))))
Component rapid_delayed_rectifying_potassium_current
  values: g_K_r_Centre = 0.000797 microS, g_K_r_Periphery = 0.016 microS
  g_K_r = g_K_r_Centre + FCell * (g_K_r_Periphery - g_K_r_Centre)
  i_K_r = g_K_r * P_a * P_i * (V - E_K)
  P_a = 0.6 * P_af + 0.4 * P_as
Component rapid_delayed_rectifying_potassium_current_P_af_gate
  values: P_af = 0.130342
  d(P_af)/dtime = (P_af_infinity - P_af) / tau_P_af
  P_af_infinity = 1 / (1 + exp((-(V + 14.2)) / 10.6))
  tau_P_af = 1 / (37.2 * exp((V - 9) / 15.9) + 0.96 * exp((-(V - 9)) / 22.5))
Component rapid_delayed_rectifying_potassium_current_P_as_gate
  values: P_as = 0.46961
  d(P_as)/dtime = (P_as_infinity - P_as) / tau_P_as
  P_as_infinity = P_af_infinity
  tau_P_as = 1 / (4.2 * exp((V - 9) / 17) + 0.15 * exp((-(V - 9)) / 21.6))
Component rapid_delayed_rectifying_potassium_current_P_i_gate
  values: P_i = 0.879934, tau_P_i = 0.002 second
  d(P_i)/dtime = (P_i_infinity - P_i) / tau_P_i
  P_i_infinity = 1 / (1 + exp((V + 18.6) / 10.1))
Component slow_delayed_rectifying_potassium_current
  values: g_K_s_Centre = 0.000518 microS, g_K_s_Periphery = 0.0104 microS
  g_K_s = g_K_s_Centre + FCell * (g_K_s_Periphery - g_K_s_Centre)
  i_K_s = g_K_s * xs^2 * (V - E_K_s)
Component slow_delayed_rectifying_potassium_current_xs_gate
  values: xs = 0.0822938
  d(xs)/dtime = alpha_xs * (1 - xs) - beta_xs * xs
  alpha_xs = 14 / (1 + exp((-(V - 40)) / 9))
  beta_xs = 1 * exp((-V) / 45)
Component hyperpolarisation_activated_current
  values: g_f_Na_Centre = 0.000548 microS, g_f_Na_Periphery = 0.0069 microS, g_f_K_Centre = 0.000548 microS, g_f_K_Periphery = 0.0069 microS
  g_f_Na = g_f_Na_Centre + FCell * (g_f_Na_Periphery - g_f_Na_Centre)
  i_f_Na = g_f_Na * y * (V - E_Na)
  g_f_K = g_f_K_Centre + FCell * (g_f_K_Periphery - g_f_K_Centre)
  i_f_K = g_f_K * y * (V - E_K)
Component hyperpolarisation_activated_current_y_gate
  values: y = 0.0388929
  d(y)/dtime = alpha_y * (1 - y) - beta_y * y
  alpha_y = 1 * exp((-(V + 78.91)) / 26.62)
  beta_y = 1 * exp((V + 75.13) / 21.25)
Component sodium_background_current
  values: g_b_Na_Centre = 5.8e-05 microS, g_b_Na_Periphery = 0.000189 microS
  g_b_Na = g_b_Na_Centre + FCell * (g_b_Na_Periphery - g_b_Na_Centre)
  i_b_Na = g_b_Na * (V - E_Na)
Component potassium_background_current
  values: g_b_K_Centre = 2.52e-05 microS, g_b_K_Periphery = 8.19e-05 microS
  g_b_K = g_b_K_Centre + FCell * (g_b_K_Periphery - g_b_K_Centre)
  i_b_K = g_b_K * (V - E_K)
Component calcium_background_current
  values: g_b_Ca_Centre = 1.32e-05 microS, g_b_Ca_Periphery = 4.3e-05 microS
  g_b_Ca = g_b_Ca_Centre + FCell * (g_b_Ca_Periphery - g_b_Ca_Centre)
  i_b_Ca = g_b_Ca * (V - E_Ca)
Component sodium_calcium_exchanger
  values: k_NaCa_Centre = 2.7e-06 nanoA, k_NaCa_Periphery = 8.8e-06 nanoA, d_NaCa = 0.0001, gamma_NaCa = 0.5
  k_NaCa = k_NaCa_Centre + FCell * (k_NaCa_Periphery - k_NaCa_Centre)
  i_NaCa = k_NaCa * (Na_i^3 * Ca_o * exp(0.03743 * V * gamma_NaCa) - Na_o^3 * Ca_i * exp(0.0374 * V * (gamma_NaCa - 1))) / (1 + d_NaCa * (Ca_i * Na_o^3 + Ca_o * Na_i^3))
Component sodium_potassium_pump
  values: K_m_Na = 5.64 millimolar, K_m_K = 0.621 millimolar, i_p_max_Centre = 0.0478 nanoA, i_p_max_Periphery = 0.16 nanoA
  i_p_max = i_p_max_Centre + FCell * (i_p_max_Periphery - i_p_max_Centre)
  i_p = i_p_max * (Na_i / (K_m_Na + Na_i))^3 * (K_o / (K_m_K + K_o))^2 * 1.6 / (1.5 + exp((-(V + 60)) / 40))
Component persistent_calcium_current
  values: i_Ca_p_max_Centre = 0 nanoA, i_Ca_p_max_Periphery = 0 nanoA
  i_Ca_p_max = i_Ca_p_max_Centre + FCell * (i_Ca_p_max_Periphery - i_Ca_p_max_Centre)
  i_Ca_p = i_Ca_p_max * Ca_i / (Ca_i + 0.0004)
Component ionic_concentrations
  values: Na_i = 8 millimolar, Na_o = 140 millimolar, Ca_i = 0.0001 millimolar, Ca_o = 2 millimolar, K_i = 140 millimolar, K_o = 5.4 millimolar
Component reversal_and_equilibrium_potentials
  E_Na = R * T / F * ln(Na_o / Na_i)
  E_K = R * T / F * ln(K_o / K_i)
  E_Ca = R * T / (2 * F) * ln(Ca_o / Ca_i)
  E_K_s = R * T / F * ln((K_o + 0.12 * Na_o) / (K_i + 0.12 * Na_i))